Pathway: L-lysine biosynthesis via DAP pathway
Organism: Bacillus sp. (strain MGA3)

Class: Amino-acid biosynthesis

Sub-pathway: (S)-tetrahydrodipicolinate from L-aspartate
Step 1 of 4: Aspartokinase, gene lysC, UniProt Q59229, EC 2.7.2.4
  L-aspartate + ATP = 4-phospho-L-aspartate + ADP [RHEA:23776]
  Regulation: Lysine-sensitive.
